Automatic matches of the figure's words to Homo sapiens gene names (unchecked): NUMB, NCSTN, APELA, LFNG, CREBBP

Caption: Pathway activation patterns of the NOTCH pathway in the different CD-groups. In healthy tissue, genes for transmembrane receptor protein Notch 1, 2 and 3 are highly expressed at the basal crypts of morphologically normal colon mucosae []. NOTCH1 interacts with the Wnt-pathway and activates cell proliferation. We find elevated mRNA expression of NOTCH1 in subgroups CD-H and CD-L (FC 1.38, p < 0.01) compared to Reference samples. Interestingly, the activation patterns of the NOTCH-pathway varies in a group-specific fashion. The genes PSENEN, PSEN1 and AP1A activate specifically in CD-H (and to a less degree in M) while DTX2, RBPJL and PRCRA were found activated in CD-L.
Paper: Deciphering the Transcriptomic Heterogeneity of Duodenal Coeliac Disease Biopsies. Johannes Wolf, et al. Int J Mol Sci. 2021 Mar;22(5):2551. PMC7961974, AF8
Pathway figure: Pathway activation patterns of the NOTCH pathway in the different CD-groups
